CellML model, repository biosimulations/biosimulations-physiome: Dynamics of Muscle Glycogenolysis Modeled with pH Time Course Computation and pH-Dependent Reaction Equilibria and Enzyme Kinetics (part 2 of 2)

Publication: PMID 16617075

This CellML model runs in PCenv, COR and OpenCell to recreate the published results. The model was adapted from the original matlab, and the units are consistent throughout. This particular model replicates experiment 29, with the fraction of Glycogen Phosphorylase A set to 0.2%, and can reproduce figures 3, 4, 6, 10, 11 and 18 from the original paper.
ABSTRACT: Cellular metabolites are moieties defined by their specific binding constants to H1, Mg21, and K1 or anions without ligands. As a consequence, every biochemical reaction in the cytoplasm has an associated proton stoichiometry that is generally noninteger- and pH-dependent. Therefore, with metabolic flux, pH is altered in a medium with finite buffer capacity. Apparent equilibrium constants and maximum enzyme velocities, which are functions of pH, are also altered. We augmented an earlier mathematical model of skeletal muscle glycogenolysis with pH-dependent enzyme kinetics and reaction equilibria to compute the time course of pH changes. Analysis shows that kinetics and final equilibrium states of the closed system are highly constrained by the pH-dependent parameters. This kinetic model of glycogenolysis, coupled to creatine kinase and adenylate kinase, simulated published experiments made with a cell-free enzyme mixture to reconstitute the network and to synthesize PCr and lactate in vitro. Using the enzyme kinetic and thermodynamic data in the literature, the simulations required minimal adjustments of parameters to describe the data. These results show that incorporation of appropriate physical chemistry of the reactions with accurate kinetic modeling gives a reasonable simulation of experimental data and is necessary for a physically correct representation of the metabolic network. The approach is general for modeling metabolic networks beyond the specific pathway and conditions presented here.
The original paper reference is cited below:
Dynamics of Muscle Glycogenolysis Modeled with pH Time Course Computation and pH-Dependent Reaction Equilibria and Enzyme Kinetics, Kalyan Vinnakota, Melissa L. Kemp, and Martin J. Kushmerick, 2006, Biophysical Journal, volume 91, 1264-1287. PubMed ID: 16617075

Component glycogen_phosphorylase
  Vfgly = Par_1
  expno = Par_100
  fracA = {Par_2 if expno != 45; 0.001 if time < 40; 0.004 if time >= 40 and time < 80; 0.01 if time >= 80 and time < 100; 0.04 if time >= 100}
  KgpA_glyf = Par_3
  KgpA_pi = Par_4
  KgpA_igly = Par_5
  KgpA_ipi = Par_6
  KgpA_glyb = Par_7
  KgpA_g1p = Par_8
  KgpA_ig1p = Par_9
  Dglya = 1 + Gly / KgpA_glyf + Pi / KgpA_pi + Gly * Pi / (KgpA_glyf * KgpA_ipi) + Gly / KgpA_glyb + G1P / KgpA_g1p + Gly * G1P / (KgpA_ig1p * KgpA_glyb)
  pa = 1.404 / (1 + 10^(5.94 - pH_cy) + 10^(pH_cy - 7.29))
  VbglyA = pa * Vfgly * KgpA_glyb * KgpA_ig1p / (KgpA_igly * KgpA_pi * Kapp_GP)
  glyAF = pa * Vfgly * Pi / (KgpA_igly * KgpA_pi) / Dglya
  glyAR = VbglyA * Gly / (KgpA_glyb * KgpA_ig1p) / Dglya
  flux_GPa = fracA * (Gly * glyAF - G1P * glyAR)
Component glycogen_phosphorylase_B
  fracB = 1 - fracA
  KgpB_pi = Par_10
  KgpB_ipi = Par_11
  KgpB_iglyf = Par_12
  KgpB_g1p = Par_13
  KgpB_ig1p = Par_14
  KgpB_iglyb = Par_15
  Kgp_amp = Par_16
  interactioncoeff = Par_17
  nH = Par_18
  M = (AMP / Kgp_amp)^nH / interactioncoeff / (1 + (AMP / Kgp_amp)^nH / interactioncoeff)
  Dglyb = 1 + Gly / KgpB_iglyf + Pi / KgpB_ipi + Gly / KgpB_iglyb + G1P / KgpB_ig1p + Gly * Pi / (KgpB_iglyf * KgpB_pi) + Gly * G1P / (KgpB_g1p * KgpB_iglyb)
  pb = 1.75 / (1 + 10^(6.12 - pH_cy) + 10^(pH_cy - 7.03))
  VbglyB = pb * Vfgly * KgpB_g1p * KgpB_iglyb / (KgpB_iglyf * KgpB_pi * Kapp_GP)
  glyBF = pb * M * Vfgly * Pi / (KgpB_iglyf * KgpB_pi) / Dglyb
  glyBR = M * VbglyB * Gly / (KgpB_g1p * KgpB_iglyb) / Dglyb
  flux_GPb = fracB * (Gly * glyBF - G1P * glyBR)
Component PGLM
  Vffpglm = Par_19
  Kpglm_g1p = Par_20
  Kpglm_g6p = Par_21
  Vfpglm = Vffpglm * 1.329 / (1 + 10^(-pH_cy + 6.64) + 10^(pH_cy - 8.36))
  Vbpglm = Vfpglm * Kpglm_g6p / (Kpglm_g1p * Kapp_PGLM)
  v_PGLM = (Vfpglm * G1P / Kpglm_g1p - Vbpglm * G6P / Kpglm_g6p) / (1 + G1P / Kpglm_g1p + G6P / Kpglm_g6p)
Component PGI
  Vbbpgi = Par_22
  Kpgi_g6p = Par_23
  Kpgi_f6p = Par_24
  Vbpgi = Vbbpgi / (1 + 10^(-pH_cy + 6.94) + 10^(pH_cy - 9.35))
  Vfpgi = Vbpgi * Kpgi_g6p / Kpgi_f6p * Kapp_PGI
  v_PGI = (Vfpgi * G6P / Kpgi_g6p - Vbpgi * F6P / Kpgi_f6p) / (1 + F6P / Kpgi_f6p + G6P / Kpgi_g6p)
Component PFK
  Vffpfk = Par_25
  Kpfk_f6p = Par_26
  Kpfk_f6pT = Par_27
  Kpfk_atp = Par_28
  Kpfk_atpT = Par_29
  Kpfk_fbp = Par_30
  Kpfk_fbpT = Par_31
  Kpfk_adp = Par_32
  Kpfk_adpT = Par_33
  Kpfki = Par_34
  Kmpfk = Par_35
  d = Par_36
  e_ = Par_37
  Lo = Par_38
  Vfpfk = Vffpfk / (1 + (pH_cy / 6.8)^(-30))
  Vbpfk = Vfpfk * Kpfk_fbp * Kpfk_adp / (Kpfk_f6p * Kpfk_atp * Kapp_PFK)
  L = Lo * ((1 + ATP / Kpfki) / (1 + d * ATP / Kpfki) * (1 + e_ * AMP / Kmpfk) / (1 + AMP / Kmpfk))^4
  alpha = Kpfk_f6p * Kpfk_atp / (Kpfk_f6pT * Kpfk_atpT)
  Delta = (1 + F6P / Kpfk_f6p) * (1 + ATP / Kpfk_atp) + FBP / Kpfk_fbp + ADP / Kpfk_adp * (1 + FBP / Kpfk_fbp)
  Deltap = (1 + F6P / Kpfk_f6pT) * (1 + ATP / Kpfk_atpT) + FBP / Kpfk_fbpT + ADP / Kpfk_adpT * (1 + FBP / Kpfk_fbpT)
  v_PFK = (Vfpfk * F6P * ATP / (Kpfk_f6p * Kpfk_atp) / Delta - Vbpfk * ADP * FBP / (Kpfk_adp * Kpfk_fbp) / Delta) * (1 + alpha * L * (Deltap / Delta)^3) / (1 + L * (Deltap / Delta)^4)
Component ALD
  Vffald = Par_39
  Kald_fbp = Par_40
  Kald_dhap = Par_41
  Kald_gap = Par_42
  Vfald = Vffald * 1.013 / (1 + 10^(-pH_cy + 5.32) + 10^(pH_cy - 9.15))
  Vbald = Vfald * Kald_gap * Kald_dhap / (Kald_fbp * Kapp_ALD)
  v_ALD = (Vfald * FBP / Kald_fbp - Vbald * GAP * DHAP / (Kald_gap * Kald_dhap)) / (1 + FBP / Kald_fbp + GAP / Kald_gap + DHAP / Kald_dhap)
Component TPI
  Vfftpi = Par_43
  Ktpi_gap = Par_44
  Ktpi_dhap = Par_45
  Vftpi = Vfftpi
  Vbtpi = Vftpi * Ktpi_dhap / (Ktpi_gap * Kapp_TPI)
  v_TPI = (Vftpi * GAP / Ktpi_gap - Vbtpi * DHAP / Ktpi_dhap) / (1 + GAP / Ktpi_gap + DHAP / Ktpi_dhap)
Component G3PDH
  Vbbg3pdh = Par_46
  Kg3pdh_g3p = Par_47
  Kg3pdh_nad = Par_48
  Kg3pdh_dhap = Par_49
  Kg3pdh_nadh = Par_50
  Dg3pdh = (1 + G3P / Kg3pdh_g3p + NADH / Kg3pdh_nadh) * (1 + DHAP / Kg3pdh_dhap + NAD / Kg3pdh_nadh)
  Vbg3pdh = Vbbg3pdh
  Vfg3pdh = Vbg3pdh * Kg3pdh_g3p * Kg3pdh_nad * Kapp_G3PDH / (Kg3pdh_dhap * Kg3pdh_nadh)
  v_G3PDH = (Vfg3pdh * G3P * NAD / (Kg3pdh_g3p * Kg3pdh_nad) - Vbg3pdh * DHAP * NADH / (Kg3pdh_dhap * Kg3pdh_nadh)) / Dg3pdh
Component GAPDH
  Vffgad = Par_51
  Kgapdh_gap = Par_52
  Kgapdh_nad = Par_53
  Kgapdh_pi = Par_54
  Kgapdh_bpg = Par_55
  Kgapdh_nadh = Par_56
  Dgap = 1 + Pi / Kgapdh_pi + GAP / Kgapdh_gap + NAD / Kgapdh_nad + GAP * NAD / (Kgapdh_gap * Kgapdh_nad) + GAP * NAD * Pi / (Kgapdh_gap * Kgapdh_nad * Kgapdh_pi) + BPG / Kgapdh_bpg + NADH / Kgapdh_nadh + BPG * NADH / (Kgapdh_nadh * Kgapdh_bpg)
  Vfgad = Vffgad * 0.0007 * exp(pH_cy * 0.8979)
  Vbgad = Vfgad * Kgapdh_bpg * Kgapdh_nadh / (Kgapdh_gap * Kgapdh_pi * Kgapdh_nad * Kapp_GAPDH)
  v_GAPDH = (Vfgad * GAP * NAD * Pi / (Kgapdh_nad * Kgapdh_gap * Kgapdh_pi) - Vbgad * BPG * NADH / (Kgapdh_bpg * Kgapdh_nadh)) / Dgap
Component PGK
  Vbbpgk = Par_57
  Kpgk_bpg = Par_58
  Kpgk_adp = Par_59
  Kpgk_3pg = Par_60
  Kpgk_atp = Par_61
  Vbpgk = Vbbpgk
  Vfpgk = Vbpgk * Kpgk_bpg * Kpgk_adp / (Kpgk_3pg * Kpgk_atp) * Kapp_PGK
  D_PGK = 1 + ADP / Kpgk_adp + BPG / Kpgk_bpg + BPG * ADP / (Kpgk_bpg * Kpgk_adp) + P3G / Kpgk_3pg + ATP / Kpgk_atp + P3G * ATP / (Kpgk_3pg * Kpgk_atp)
  v_PGK = (Vfpgk * BPG * ADP / (Kpgk_adp * Kpgk_bpg) - Vbpgk * ATP * P3G / (Kpgk_atp * Kpgk_3pg)) / D_PGK
Component PGM
  Vffpgm = Par_62
  Kpgm_3pg = Par_63
  Kpgm_2pg = Par_64
  Vfpgm = Vffpgm * 0.989 / (1 + 10^(-pH_cy + 5.62) + 10^(pH_cy - 8.74))
  Vbpgm = Vfpgm * Kpgm_2pg / (Kpgm_3pg * Kapp_PGM)
  v_PGM = (Vfpgm * P3G / Kpgm_3pg - Vbpgm * P2G / Kpgm_2pg) / (1 + P3G / Kpgm_3pg + P2G / Kpgm_2pg)
Component ENOL
  Vffen = Par_65
  Ken_2pg = Par_66
  Ken_pep = Par_67
  Vfen = Vffen
  Vben = Vfen * Ken_pep / (Ken_2pg * Kapp_ENOL)
  v_ENOL = (Vfen * P2G / Ken_2pg - Vben * PEP / Ken_pep) / (1 + PEP / Ken_pep + P2G / Ken_2pg)
Component PK
  Vffpk = Par_68
  Kpk_pep = Par_69
  Kpk_adp = Par_70
  Kpk_pyr = Par_71
  Kpk_atp = Par_72
  Vfpk = Vffpk * 1.05 / (1 + 10^(-pH_cy + 5.58) + 10^(pH_cy - 8.79))
  Vbpk = Vfpk * Kpk_pyr * Kpk_atp / (Kpk_pep * Kpk_adp * Kapp_PK)
  v_PK = (Vfpk * PEP * ADP / (Kpk_pep * Kpk_adp) - Vbpk * PYR * ATP / (Kpk_pyr * Kpk_atp)) / (1 + PEP / Kpk_pep + ADP / Kpk_adp + PEP * ADP / (Kpk_pep * Kpk_adp) + ATP / Kpk_atp + PYR / Kpk_pyr + PYR * ATP / (Kpk_pyr * Kpk_atp))
Component LDH
  Vffldh = Par_73
  Kldh_pyr = Par_74
  Kldh_nadh = Par_75
  Kldh_lac = Par_76
  Kldh_nad = Par_77
  Vfldh = Vffldh * ((-0.1134) * pH_cy + 1.6069)
  Vbldh = Vfldh * Kldh_lac * Kldh_nad / (Kldh_pyr * Kldh_nadh * Kapp_LDH)
  v_LDH = (Vfldh * PYR * NADH / (Kldh_pyr * Kldh_nadh) - Vbldh * LAC * NAD / (Kldh_lac * Kldh_nad)) / (1 + PYR / Kldh_pyr + NADH / Kldh_nadh + PYR * NADH / (Kldh_pyr * Kldh_nadh) + LAC / Kldh_lac + NAD / Kldh_nad + LAC * NAD / (Kldh_lac * Kldh_nad))
Component ATPase
  VmaxATPase = {Par_88 if expno != 5 and expno != 45; Par_88 if expno != 5 and expno = 45 and time >= 110; Par_88 if expno = 5 and time > 30; otherwise 0}
  Katp_ATPase = Par_89
  ATPase = VmaxATPase * ATP / (Katp_ATPase + ATP)
Component creatine_kinase
  VforCK = Par_78
  Kck_pcr = Par_79
  Kck_iatp = Par_80
  Kck_iadp = Par_81
  Kck_ipcr = Par_82
  Kck_cr = Par_83
  VrevCK = VforCK / Kapp_CK * Kck_iatp * Kck_cr / (Kck_iadp * Kck_pcr)
  CK = (VrevCK * ATP * Cr / (Kck_iatp * Kck_cr) - VforCK * ADP * PCr / (Kck_iadp * Kck_pcr)) / (1 + ADP / Kck_iadp + PCr / Kck_ipcr + PCr * ADP / (Kck_iadp * Kck_pcr) + ATP / Kck_iatp + Cr * ATP / (Kck_cr * Kck_iatp))
Component adenylate_kinase
  Vfadk = Par_84
  Kadk_amp = Par_85
  Kadk_atp = Par_86
  Kadk_adp = Par_87
  Vbadk = Vfadk * Kadk_adp^2 / (Kadk_amp * Kadk_atp * Kapp_ADK)
  ADK = (Vfadk * ATP * AMP / (Kadk_atp * Kadk_amp) - Vbadk * (ADP / Kadk_adp)^2) / (1 + ATP / Kadk_atp + AMP / Kadk_amp + ATP * AMP / (Kadk_atp * Kadk_amp) + 2 * ADP / Kadk_adp + ADP^2 / Kadk_adp^2)
Component buffer_capacity
  carnosine = Par_92
  tris = Par_91
  acetate = Par_93
  bufcapfixed = ln(10) * carnosine * 10^(-pH_cy - 6.87) / (10^(-pH_cy) + 10^(-6.87))^2 + ln(10) * tris * 10^(-pH_cy - 8.3) / (10^(-pH_cy) + 10^(-8.3))^2 + ln(10) * acetate * 10^(-pH_cy - 4.8) / (10^(-pH_cy) + 10^(-4.8))^2
  bufcapmetab = ln(10) * 10^(-pH_cy) * c0 * (1 + dNavgPidH * Pi + dNavgATPdH * ATP + dNavgADPdH * ADP + dNavgAMPdH * AMP + dNavgPCRdH * PCr + dNavgCRdH * Cr + dNavgG1PdH * G1P + dNavgG6PdH * G6P + dNavgF6PdH * F6P + dNavgFDPdH * FBP + dNavgGAPdH * GAP + dNavgDHAPdH * DHAP + dNavgG3PdH * G3P + dNavg13DPGdH * BPG + dNavg3PGdH * P3G + dNavg2PGdH * P2G + dNavgPEPdH * PEP + dNavgPYRdH * PYR + dNavgLACdH * LAC)
  protons_consumed = deltaH_CK * (-CK) + deltaH_ADK * ADK + deltaH_PGLM * v_PGLM + deltaH_GP * (flux_GPa + flux_GPb) + deltaH_PGI * v_PGI + deltaH_PFK * v_PFK + deltaH_ALD * v_ALD + deltaH_TPI * v_TPI + deltaH_GAPDH * v_GAPDH + deltaH_PGK * v_PGK + deltaH_PGM * v_PGM + deltaH_ENOL * v_ENOL + deltaH_PK * v_PK + deltaH_LDH * v_LDH + deltaH_G3PDH * v_G3PDH
  CKprtflux = deltaH_CK * (-CK)
  glycprtflux = deltaH_PGLM * v_PGLM + deltaH_GP * (flux_GPa + flux_GPb) + deltaH_PGI * v_PGI + deltaH_PFK * v_PFK + deltaH_ALD * v_ALD + deltaH_TPI * v_TPI + deltaH_GAPDH * v_GAPDH + deltaH_PGK * v_PGK + deltaH_PGM * v_PGM + deltaH_ENOL * v_ENOL + deltaH_PK * v_PK + deltaH_LDH * v_LDH + deltaH_G3PDH * v_G3PDH
  pHODEterm1 = protons_consumed / (bufcapfixed + bufcapmetab)
  pHODEterm2 = (dNavgPidmg * Pi + dNavgATPdmg * ATP + dNavgADPdmg * ADP + dNavgAMPdmg * AMP + dNavgPCRdmg * PCr + dNavgCRdmg * Cr + dNavgG1Pdmg * G1P + dNavgG6Pdmg * G6P + dNavgF6Pdmg * F6P + dNavgFDPdmg * FBP + dNavgGAPdmg * GAP + dNavgDHAPdmg * DHAP + dNavgG3Pdmg * G3P + dNavg13DPGdmg * BPG + dNavg3PGdmg * P3G + dNavg2PGdmg * P2G + dNavgPEPdmg * PEP + dNavgPYRdmg * PYR + dNavgLACdmg * LAC) / (bufcapfixed + bufcapmetab)
  denom_mgODE = -1 - (dmgATP2dmg * ATP + dmgADPdmg * ADP + dmgAMPdmg * AMP + dmgPidmg * Pi + dmgPCRdmg * PCr + dmgG1Pdmg * G1P + dmgFDPdmg * FBP + dmgG3Pdmg * G3P + dmgDHAPdmg * DHAP + dmgPEPdmg * PEP + dmg2PGdmg * P2G + dmgLACdmg * LAC)
  RHSterm1_mgODE = (dmgATP2dpH * ATP + dmgADPdpH * ADP + dmgAMPdpH * AMP + dmgPidpH * Pi + dmgPCRdpH * PCr + dmgG1PdpH * G1P + dmgFDPdpH * FBP + dmgG3PdpH * G3P + dmgDHAPdpH * DHAP + dmgPEPdpH * PEP + dmg2PGdpH * P2G + dmgLACdpH * LAC) / denom_mgODE
  denomMgpHODE = 1 - RHSterm1_mgODE * pHODEterm2
Component differential_equations
  values: PCr = 1e-09 molar, Cr = 0.03 molar, NAD = 0.0005 molar, NADH = 1e-09 molar, ATP = 0.005 molar, ADP = 1e-09 molar, AMP = 1e-09 molar, Pi = 0.03 molar, Gly = 0.04 molar, G1P = 1e-09 molar, G6P = 1e-09 molar, F6P = 1e-09 molar, FBP = 1e-09 molar, DHAP = 1e-09 molar, G3P = 1e-09 molar, GAP = 1e-09 molar, BPG = 1e-09 molar, P3G = 1e-09 molar, P2G = 1e-09 molar, PEP = 1e-09 molar, PYR = 1e-09 molar, LAC = 1e-09 molar, Mg = 0.000513266 molar, pH_calc = 7.8, protonload = 0 molar
  d(PCr)/dtime = dPCrdt
  dPCrdt = CK
  d(Cr)/dtime = dCrdt
  dCrdt = -CK
  d(NAD)/dtime = dNADdt
  dNADdt = -v_GAPDH - v_G3PDH + v_LDH
  d(NADH)/dtime = dNADHdt
  dNADHdt = v_GAPDH + v_G3PDH - v_LDH
  d(ATP)/dtime = dATPdt
  dATPdt = -CK - ADK - v_PFK + v_PGK + v_PK - ATPase
  d(ADP)/dtime = dADPdt
  dADPdt = CK + 2 * ADK + v_PFK - v_PGK - v_PK + ATPase
  d(AMP)/dtime = dAMPdt
  dAMPdt = -ADK
  d(Pi)/dtime = dPidt
  dPidt = -(flux_GPa + flux_GPb) - v_GAPDH + ATPase
  d(Gly)/dtime = dGlydt
  dGlydt = -(flux_GPa + flux_GPb)
  d(G1P)/dtime = dG1Pdt
  dG1Pdt = flux_GPa + flux_GPb - v_PGLM
  d(G6P)/dtime = dG6Pdt
  dG6Pdt = v_PGLM - v_PGI
  d(F6P)/dtime = dF6Pdt
  dF6Pdt = v_PGI - v_PFK
  d(FBP)/dtime = dFBPdt
  dFBPdt = v_PFK - v_ALD
  d(DHAP)/dtime = dDHAPdt
  dDHAPdt = v_ALD + v_TPI + v_G3PDH
  d(G3P)/dtime = dG3Pdt
  dG3Pdt = -v_G3PDH
  d(GAP)/dtime = dGAPdt
  dGAPdt = v_ALD - v_TPI - v_GAPDH
  d(BPG)/dtime = dBGPdt
  dBGPdt = v_GAPDH - v_PGK
  d(P3G)/dtime = dP3Gdt
  dP3Gdt = v_PGK - v_PGM
  d(P2G)/dtime = dP2Gdt
  dP2Gdt = v_PGM - v_ENOL
  d(PEP)/dtime = dPEPdt
  dPEPdt = v_ENOL - v_PK
  d(PYR)/dtime = dPYRdt
  dPYRdt = v_PK - v_LDH
  d(LAC)/dtime = dLACdt
  dLACdt = v_LDH
  RHSterm2_mgODE = (mgATP2 * dATPdt + mgADP * dADPdt + mgAMP * dAMPdt + mgPi * dPidt + mgPCR * dPCrdt + mgG1P * dG1Pdt + mgFDP * dFBPdt + mgG3P * dG3Pdt + mgDHAP * dDHAPdt + mgPEP * dPEPdt + mg2PG * dP2Gdt + mgLAC * dLACdt) / denom_mgODE
  fixmg = 1
  d(Mg)/dtime = {fixmg * (RHSterm2_mgODE + RHSterm1_mgODE * pHODEterm1) / (1 - RHSterm1_mgODE * pHODEterm2) if time <= 1; otherwise fixmg * RHSterm2_mgODE}
  fixpH = Par_99
  d(pH_calc)/dtime = fixpH * (pHODEterm1 + RHSterm2_mgODE * pHODEterm2) / (1 - RHSterm1_mgODE * pHODEterm2)
  d(protonload)/dtime = -protons_consumed